Left side:
- 5-chlorosalicylate: CHEBI:59131; formula C7H4ClO3, charge -1; SMILES O=C([O-])c1cc(Cl)ccc1O
- NADH [NADH(2−)]: CHEBI:57945; formula C21H27N7O14P2, charge -2; SMILES NC(=O)C1=CN([C@@H]2O[C@H](COP(=O)([O-])OP(=O)([O-])OC[C@H]3O[C@@H](n4cnc5c(N)ncnc54)[C@H](O)[C@@H]3O)[C@@H](O)[C@H]2O)C=CC1
- O2 [dioxygen]: CHEBI:15379; formula O2, charge 0; SMILES O=O
- 2 x H(+) [hydron]: CHEBI:15378; formula H, charge 1; SMILES [H+]
Right side:
- 4-chlorocatechol: CHEBI:27772; formula C6H5ClO2, charge 0; SMILES Oc1ccc(Cl)cc1O
- CO2 [carbon dioxide]: CHEBI:16526; formula CO2, charge 0; SMILES O=C=O
- NAD(+) [NAD(1−)]: CHEBI:57540; formula C21H26N7O14P2, charge -1; SMILES NC(=O)c1ccc[n+]([C@@H]2O[C@H](COP(=O)([O-])OP(=O)([O-])OC[C@H]3O[C@@H](n4cnc5c(N)ncnc54)[C@H](O)[C@@H]3O)[C@@H](O)[C@H]2O)c1
- H2O [water]: CHEBI:15377; formula H2O, charge 0; SMILES O
Reaction SMILES (left to right): O=C([O-])C1=CC(Cl)=CC=C1O.NC(=O)C1=CN([C@@H]2O[C@H](COP(=O)([O-])OP(=O)([O-])OC[C@H]3O[C@@H](N4C=NC5=C4N=CN=C5N)[C@H](O)[C@@H]3O)[C@@H](O)[C@H]2O)C=CC1.O=O.[H+].[H+]>>OC1=CC=C(Cl)C=C1O.O=C=O.NC(=O)C1=CC=C[N+]([C@@H]2O[C@H](COP(=O)([O-])OP(=O)([O-])OC[C@H]3O[C@@H](N4C=NC5=C4N=CN=C5N)[C@H](O)[C@@H]3O)[C@@H](O)[C@H]2O)=C1.[H]O[H]
Status: approved, chemically balanced.

Literature: PMID:17172348

These participants make up RHEA:80703: 5-chlorosalicylate + NADH + O2 + 2 H(+) = 4-chlorocatechol + CO2 + NAD(+) + H2O
Cross-references: MetaCyc RXN-9914
